Organism: Homo sapiens

Causal relations, from stimulus to outcome:
- IL1A (Interleukin-1 alpha) up-regulates the activity of IL1R1 by binding.
  Evidence (PMID 9565970; Homo sapiens, brain cancer cell): Il-1ri is responsible for il-1 signaling
  Evidence (PMID 7964161; Homo sapiens, monocyte): Interleukin-1 receptor (il-1r) is a cytokine receptor which binds interleukin 1.
- IL1A increases the expression of TNF by transcriptional regulation (indirect).
  Evidence (PMID 19005488; Homo sapiens, keratinocyte): UVB and proinflammatory cytokines synergistically activate TNF-alpha production in keratinocytes through enhanced gene transcription. UVB and IL-1alpha treatment synergistically enhanced TNF-alpha secretion and mRNA levels in human keratinocytes, similar to the findings reported previously in human fibroblasts.
- TNF (Tumor necrosis factor) increases the expression of IL6 by transcriptional regulation (indirect).
  Evidence (PMID 32446778; Homo sapiens; doi: 10.1016/j.cytogfr.2020.05.003): Interleukin-6 (IL-6) deserves a more extensive discussion in view of its involvement in the coronavirus-induced cytokine storm. The production of this cytokine is increased by IL-1β and tumor necrosis factor (TNF- α)
- TNF up-regulates the activity of NfKb-p65/p50 (complex) (indirect).
  Evidence (PMID 8530143; Homo sapiens): Data from our laboratory demonstrate that the TNF signal transduction pathway-mediating NF-kappa B activation involves two phospholipases, a phosphatidylcholine-specific phospholipase C (PC-PLC) and an endosomal acidic sphingomyelinase (aSMase). The aSMase activation by TNF is secondary to the generation of 1,2-diacylglycerol (DAG) produced by a TNF-responsive PC-PLC. SMase and its product ceramide induce degradation of the NF-kappa B inhibitor I kappa B as well as NF-kappa B activation.
- IL1R1 (Interleukin-1 receptor type 1) up-regulates the activity of MYD88 by binding.
  Evidence (PMID 10217414; Homo sapiens, EL-4 cell): Interleukin-1 (il-1) stimulates the association of the il-1 receptor-associated protein kinase (irak) with the heterodimer of il-iri and il-iracp via the adapter protein myd88.
- IL1R1 up-regulates the activity of IRAK1 (indirect).
  Evidence (PMID 14625308; Homo sapiens, HEK-293 cell): Formation of the signaling il-1 receptor complex results in the activation and hyperphosphorylation of irak-1.
- IL1R1 up-regulates the activity of NfKb-p65/p50 (complex) (indirect).
  Evidence (PMID 9625767; Homo sapiens): Il-1 binding to its receptor triggers a cascade of signaling events, including activation of the stress-activated mitogen-activated protein (map) kinases, c-jun nh2-terminal kinase (jnk) and p38 map kinase, as well as transcription factor nuclear factor kappab (nf-kappab)
- IRAK1 (Interleukin-1 receptor-associated kinase 1) up-regulates the activity of IRAK1 by phosphorylation at Thr387 (RTQTVRGtLAYLPEE), Thr209 (LCEISRGtHNFSEEL), Thr66 (CERSGQRtASVLWPW), Ser376 (GSSPSQSsMVARTQT).
  Evidence (PMID 14625308; Homo sapiens): Sequential autophosphorylation steps in the interleukin-1 receptor-associated kinase-1 regulate its availability as an adapter in interleukin-1 signalingthis identifies irak-1 as a novel type of adapter protein, which employs its own kinase activity to introduce negative charges adjacent to the protein interaction domain, which anchors irak-1 at the active receptor complex. Thus, irak-1 regulates its own availability as an adapter molecule by sequential autophosphorylation.
  Evidence (PMID 11960013; in vitro): In vitro the IRAK-1 activation loop is a good substrate for IRAK-4, and that T387 and S376 are the main sites of phosphorylation by both IRAK-1 and IRAK-4.
  Evidence (PMID 14625308; Homo sapiens, HEK-293 cell): Sequential autophosphorylation steps in the interleukin-1 receptor-associated kinase-1 regulate its availability as an adapter in interleukin-1 signalingthis identifies irak-1 as a novel type of adapter protein, which employs its own kinase activity to introduce negative charges adjacent to the protein interaction domain, which anchors irak-1 at the active receptor complex. Thus, irak-1 regulates its own availability as an adapter molecule by sequential autophosphorylation
  Evidence (PMID 12138165; Chlorocebus aethiops, COS-1 cell): T66E mutations interfered with the ability of IRAK to autophosphorylate. Thr-66 mutations abolished the capacity of IRAK to dimerize.
- IRAK1 up-regulates the activity of TRAF6 by binding.
  Evidence (PMID 8837778; Homo sapiens, HEK-293 cell): Il-1 treatment of 293 cells induces the association of traf6 with irak.
  Evidence (PMID 12242293; Homo sapiens): We now find that the phosphorylated IRAK in turn recruits TRAF6 to the receptor complex (complex I), which differs from the previous concept that IRAK interacts with TRAF6 after it leaves the receptor. IRAK then brings TRAF6 to TAK1
- MYD88 (Myeloid differentiation primary response protein MyD88) up-regulates the activity of IRAK1 by binding.
  Evidence (PMID 39619146; Homo sapiens, intestinal epithelial cell): MyD88 recruits and activates IL-1 receptor-associated kinase-1 (IRAK-1), which subsequently leads to the activation of TNF receptor-associated factor 6 (TRAF6).
  Evidence (PMID 10217414; Mus musculus, EL-4 cell): Interleukin-1 (il-1) stimulates the association of the il-1 receptor-associated protein kinase (irak) with the heterodimer of il-iri and il-iracp via the adapter protein myd88. Myd88 binds to both irak (il-1 receptor-associated kinase) and the heterocomplex (the signaling complex) of the two receptor chains and thereby mediates the association of irak with the receptor.
- MYD88 up-regulates the activity of TRAF6 by binding.
  Evidence (PMID 28404732; Homo sapiens): In innate immunity, nearly all Toll-like receptors (TLRs), as well as the receptors of the interleukin 1 (IL-1) family of cytokines, initiate signaling by recruiting the adaptor protein MyD88. This is followed by the interaction of IL-1-receptor (IL-R)-associated kinase 4 (IRAK4) with MyD88 and then the interaction of other IRAK family members with IRAK4, to form an oligomeric complex, termed the Myddosome (8, 9). IRAK1 and IRAK2 can then interact with TRAF6 (10, 11) and induce TRAF6 dimerization (12), which triggers the activation of its E3 ligase activity
- NfKb-p65/p50 (complex: NFKB1, RELA) increases the expression of TNF by transcriptional regulation (indirect).
  Evidence (PMID 20219869; Homo sapiens, skeletal muscle): Once in the nucleus, NF-kB can induce the transcription of iNOS, TNF-alpha, and IL-1, which may then promote further NF-kB activation, as well as elevate the expression of other inflammatory mediators such as CCL2 and IL-6.
- NfKb-p65/p50 (complex) increases the expression of IL6 by transcriptional regulation (indirect).
  Evidence (PMID 20219869; Homo sapiens, skeletal muscle): Once in the nucleus, NF-kB can induce the transcription of iNOS, TNF-alpha, and IL-1, which may then promote further NF-kB activation, as well as elevate the expression of other inflammatory mediators such as CCL2 and IL-6.
- NfKb-p65/p50 (complex) up-regulates IL6 by transcriptional regulation (indirect).
  Evidence (PMID 20086235; Homo sapiens, macrophage): Both NF-κBs bind to a conserved DNA motif (80) that is found in numerous IL-1–responsive genes, in particular the ones encoding IκBα (81), IL-6 (82), IL-8 (18, 83,84), monocyte chemoattractant protein 1 (MCP1) (28), and cyclooxygenase 2 (COX2)
- NfKb-p65/p50 (complex) increases the expression of CCND1.
  Evidence (PMID 20219869; Homo sapiens, skeletal muscle): Importantly, NF-kB can promote the expression and stability of cyclin D1 in muscle (4, 35, 39, 132), leading to increased cell proliferation and inhibition of differentiation.
- NfKb-p65/p50 (complex) down-regulates MYOD1.
  Evidence (PMID 20219869; Homo sapiens, skeletal muscle): Furthermore, NF-kB activation can cause destabilization of MyoD mRNA and degradation of MyoD protein (35, 49), which would further impede muscle differentiation
- NfKb-p65/p50 (complex) increases the expression of CCL2 by transcriptional regulation (indirect).
  Evidence (PMID 20219869; Homo sapiens, skeletal muscle): Once in the nucleus, NF-kB can induce the transcription of iNOS, TNF-alpha, and IL-1, which may then promote further NF-kB activation, as well as elevate the expression of other inflammatory mediators such as CCL2 and IL-6.
- NfKb-p65/p50 (complex) up-regulates Proliferation (phenotype) (indirect).
  Evidence (PMID 22021368; Homo sapiens): In normal hematopoiesis, AML1 suppresses NF-κB signaling and thus may contribute to inhibition of excessive proliferation of hematopoietic cells.
  Evidence (PMID 11359934; Homo sapiens): The nuclear factor-kappaB (NF-kappaB) family of transcription factors has been shown to regulate proliferation in several cell types.
- NfKb-p65/p50 (complex) increases the expression of NOS2 by transcriptional regulation (indirect).
  Evidence (PMID 20219869; Homo sapiens, skeletal muscle): Once in the nucleus, NF-kB can induce the transcription of iNOS, TNF-alpha, and IL-1, which may then promote further NF-kB activation, as well as elevate the expression of other inflammatory mediators such as CCL2 and IL-6.
- NfKb-p65/p50 (complex) increases the expression of IL1B by transcriptional regulation (indirect).
  Evidence (PMID 20219869; Homo sapiens, skeletal muscle): Once in the nucleus, NF-kB can induce the transcription of iNOS, TNF-alpha, and IL-1, which may then promote further NF-kB activation, as well as elevate the expression of other inflammatory mediators such as CCL2 and IL-6.
- NfKb-p65/p50 (complex) increases the expression of CCND1 by transcriptional regulation (indirect).
  Evidence (PMID 10409765; Mus musculus, C2C12 cell, myoblast, muscle, skeletal muscle): Nf-kappab regulation of cyclin d1 occurs at the transcriptional level and is mediated by direct binding of nf-kappab to multiple sites in the cyclin d1 promoter.
- NfKb-p65/p50 (complex) up-regulates the quantity of IL1B by transcriptional regulation.
  Evidence (PMID 8021507; Homo sapiens, U-937 cell): In these studies, we show that NF-kappa B induces transcription from the human pro-IL-1 beta (IL-1 beta) gene.
- NfKb-p65/p50 (complex) up-regulates NOS2 by transcriptional regulation (indirect).
  Evidence (PMID 20219869; skeletal muscle): Once in the nucleus, NF-kB can induce the transcription of iNOS, TNF-alpha, and IL-1, which may then promote further NF-kB activation, as well as elevate the expression of other inflammatory mediators such as CCL2 and IL-6.
- NfKb-p65/p50 (complex) up-regulates CCL2 by transcriptional regulation (indirect).
  Evidence (PMID 20086235; Homo sapiens, macrophage): Both NF-κBs bind to a conserved DNA motif (80) that is found in numerous IL-1–responsive genes, in particular the ones encoding IκBα (81), IL-6 (82), IL-8 (18, 83,84), monocyte chemoattractant protein 1 (MCP1) (28), and cyclooxygenase 2 (COX2)
- IL1B (Interleukin-1 beta) up-regulates the activity of IL1R1 by binding.
  Evidence (PMID 24166242; Homo sapiens, macrophage): Pro-IL-1beta, mIL-1beta and mIL-beta all bind to IL-1RI, which recruits the IL-1 receptor accessory protein (IL-1RAcP) as a co-receptor.
- IL1B up-regulates IL1R1 by binding.
  Evidence (PMID 9625767; Homo sapiens, skin): Il-1 binding to its receptor triggers a cascade of signaling events, including activation of the stress-activated mitogen-activated protein (map) kinases, c-jun nh2-terminal kinase (jnk) and p38 map kinase, as well as transcription factor nuclear factor kappab (nf-kappab).
- IL1B increases the expression of IL6 by transcriptional regulation (indirect).
  Evidence (PMID 32446778; Homo sapiens; doi: 10.1016/j.cytogfr.2020.05.003): Interleukin-6 (IL-6) deserves a more extensive discussion in view of its involvement in the coronavirus-induced cytokine storm. The production of this cytokine is increased by IL-1β and tumor necrosis factor (TNF- α)
- MYOD1 (Myoblast determination protein 1) up-regulates Skeletal_muscle_differentiation (phenotype) (indirect).
  Evidence (PMID 8288123; Homo sapiens): The myogenic regulators myod, myogenin, myf5, and mrf4 share -80% amino acid identity within a basic helix-loop-helix (bHLH) motif that mediates dimerization and dna binding. [...] myogenic bHLH proteins form heterodimers with ubiquitous bHLH proteins, known as e proteins, and activate the transcription of muscle-specific genes by binding to the e-box consensus sequence (canntg) in muscle gene promoters and enhancers.
- CCND1 (G1/S-specific cyclin-D1) up-regulates Proliferation (phenotype) (indirect).
  Evidence (PMID 11731443; Homo sapiens, hepatocyte): Cyclin D1 regulates mitogen-dependent progression through G1 phase in cultured cells, and its overexpression in malignant cells is thought to contribute to autonomous proliferation in vivo.
  Evidence (PMID 18177723; Homo sapiens): Cyclin D1 is necessary for proliferation of different cell types, including myogenic cells.
- CCND1 down-regulates Skeletal_muscle_differentiation (phenotype) (indirect).
  Evidence (PMID 20219869; Homo sapiens, skeletal muscle): Importantly, NF-kB can promote the expression and stability of cyclin D1 in muscle (4, 35, 39, 132), leading to increased cell proliferation and inhibition of differentiation.
- TRAF6 (TNF receptor-associated factor 6) destabilizes IL1R1 by ubiquitination.
  Evidence (PMID 19232518; Homo sapiens): We found that of all TRAFs and E3 ligases examined, TRAF6 preferentially ubiquitinated IL-1R1.
- TRAF6 up-regulates the activity of IRAK1 by ubiquitination at Lys134 (AEAWSPRkLPSSAST), Lys180 (SPAPSSTkPGPESSV).
  Evidence (PMID 18347055; Homo sapiens, HEK-293 cell): K63-linked polyubiquitination of proximal signaling proteins is a common mechanism used by diverse innate immune receptors for recruiting IKK and activating NF-_B
- TRAF6 up-regulates the activity of TRAF6 by ubiquitination.
  Evidence (PMID 18758450; Homo sapiens): Here we report that the ubiquitin ligase (e3) traf6 interacts with a consensus motif present in tbetari. The tbetari-traf6 interaction is required for tgf-beta-induced autoubiquitylation of traf6 and subsequent activation of the tak1-p38/jnk pathway, which leads to apoptosis.
  Evidence (PMID 17135271; Homo sapiens, HEK-293 cell): These data establish a signaling cascade in which regulated site-specific Lys-63-linked TRAF6 auto-ubiquitination is the critical upstream mediator of IKK.
- TRAF6 up-regulates the activity of TAB2 by binding.
  Evidence (PMID 25290089; Homo sapiens): The irak1/traf6 complex can also activate jnk and p38 signalling through assembly of a catalytically active tab2-tab3-tak1 complex.
- TRAF6 up-regulates the activity of MAP3K7 by ubiquitination at Lys34 (NFEEIDYkEIEVEEV).
  Evidence (PMID 18758450; Homo sapiens): Intriguingly, TGF-beta-induced TRAF6-mediated Lys 63-linked polyubiquitylation of TAK1 Lys 34 correlates with TAK1 activation. Our data show that TGF-beta specifically activates TAK1 through interaction of TbetaRI with TRAF6, whereas activation of Smad2 is not dependent on TRAF6.
- MAP3K7 (Mitogen-activated protein kinase kinase kinase 7) up-regulates the activity of NfKb-p65/p50 (complex) (indirect).
  Evidence (PMID 9480845; Homo sapiens): Overexpression of tak1 together with its activator protein, tak1 binding protein 1 (tab1), induced the nuclear translocation of nf-kappa b p50/p65 heterodimer accompanied by the degradation of i kappa b alpha and i kappa b beta, and the expression of kappa b-dependent reporter gene...[]...These Results suggest that tak1 induces nf-kappa b activation through a novel nik-independent signaling pathway
- MAP3K7 up-regulates the activity of MAP3K7 by phosphorylation at Ser192 (HMTNNKGsAAWMAPE), Thr178 (LKICDFGtACDIQTH), Thr184 (GTACDIQtHMTNNKG), Thr187 (CDIQTHMtNNKGSAA).
  Evidence (PMID 10702308; Homo sapiens): A mutant of TAK1 that lacks kinase activity is not phosphorylated either following IL-1 treatment or when coexpressed with TAB1, indicating that TAK1 phosphorylation is due to autophosphorylation. Furthermore, mutation to alanine of a conserved serine residue (Ser-192) in the activation loop between kinase domains VII and VIII abolishes both phosphorylation and activation of TAK1. These results suggest that IL-1 and ectopic expression of TAB1 both activate TAK1 via autophosphorylation of Ser-192.
  Evidence (PMID 20538596; in vitro): Analyses of phosphorylation site mutants of the activation segment indicate that autophosphorylation of Ser-192 precedes TAB1 phosphorylation and is followed by sequential phosphorylation of Thr-178, Thr-187, and finally Thr-184. Finally, we present a model for the chronological order of events governing TAB1-induced TAK1 autoactivation.
- MAP3K7 up-regulates the activity of IKK-complex (complex) by phosphorylation.
  Evidence (PMID 21232017; Homo sapiens): Tak1 become activated and then phosphorilates and activates ikk2 whic in turn now phosphorylates ikba, marking it for k48-ubiquitination and proteasomal degradation.
  Evidence (PMID 21133840; Homo sapiens): RIP-1 recruitment of MEKK-3 and transforming growth factor-beta (TGFbeta)-activated kinase (TAK1) subsequently activates the IKK (inhibitor of κB kinase) complex
- MAP3K7 up-regulates IKK-complex (complex) by phosphorylation.
  Evidence (PMID 11460167; Homo sapiens): Tak1 kinase complex phosphorylates and activates ikk in a manner that depends on traf6 and ubc13-uev1a
- MAP3K7 destabilizes NFKBIA (indirect).
  Evidence (PMID 9480845; Homo sapiens, HeLa cell): Overexpression of tak1 together with its activator protein, tak1 binding protein 1 (tab1), induced the nuclear translocation of nf-kappa b p50/p65 heterodimer accompanied by the degradation of i kappa b alpha and i kappa b beta, and the expression of kappa b-dependent reporter gene.
- TAB2 (TGF-beta-activated kinase 1 and MAP3K7-binding protein 2) up-regulates the activity of MAP3K7 by binding.
  Evidence (PMID 14670075; Homo sapiens): Our results indicate that two distinct TAK1 complexes are present in cells. One comprises TAK1 complexed with TAB1 and TAB2, and the other TAK1 complexed with TAB1 and TAB3. Both complexes are activated in response to tumour necrosis factor-alpha or interleukin-1 in human epithelial KB cells or bacterial lipopolysaccharide in RAW264.7 macrophages
  Evidence (PMID 14633987; Homo sapiens): These results suggest that TAB2 and TAB3 function redundantly as mediators of TAK1 activation in IL-1 and TNF signal transduction.
  Evidence (PMID 8638164; Homo sapiens): The yeast two-hybrid system has now revealed two human proteins, termed tab1 and tab2 (for tak1 binding protein), that interact with tak1. Overproduction of tab1 enhanced activity of the plasminogen activator inhibitor 1 gene promoter, which is regulated by tgf-beta, and increased the kinase activity of tak1. . These results define tab2 as an adaptor linking tak1 and traf6 and as a mediator of tak1 activation in the il-1 signaling pathway . taken together, these results indicate that polyubiquitination of rip1 mediates the independent recruitment of tab2 and nemo, which in turn recruits tak1 and ikk, respectively, to tnf-r1.
- NFKBIA (NF-kappa-B inhibitor alpha) down-regulates the activity of NfKb-p65/p50 (complex) by binding.
  Evidence (PMID 9914500; Homo sapiens): In nonstimulated cells, nf-kappab is present in the cytosol where it is complexed to its inhibitor ikappab however, we found that only one of the activities, namely the ikk1/2 complex, exists as a pre-assembled kinase-substrate complex in which the ikks are directly or indirectly associated with several nf-kappab-related and ikappab-related proteins: rela, relb, crel, p100, p105, ikappa balpha, ikappa bbeta and ikappa bepsilon.
  Evidence (PMID 1340770; Homo sapiens): Nf-kappa b is an inducible transcription factor comprised of a 50-kd (p50) and a 65-kd (p65) subunit. Induction of nf-kappa b activity, which is a critical event in many signal transduction pathways, involves release from a cytoplasmic inhibitory protein, i kappa b, followed by translocation of the active transcription factor complex into the nucleus. we demonstrate by in vitro and in vivo methods that the recently cloned i kappa b/mad-3 interacts with both the p50 and p65 subunits of nf-kappa b
- IKK-complex (complex: IKBKB, CHUK, IKBKG) up-regulates NfKb-p65/p50 (complex) by phosphorylation.
  Evidence (PMID 15489227; Homo sapiens): Chromatographic fractionation of cell extracts allowed the identification of two distinct enzymatic activities phosphorylating ser-536. Peak 1 represents an unknown kinase, whereas peak 2 contained ikkalpha, ikkbeta, ikkepsilon, and tbk1. collectively, our results provide evidence for at least five kinases that converge on ser-536 of p65 and a novel function for this phosphorylation site in the recruitment of components of the basal transcriptional machinery to the interleukin-8 promoter.
  Evidence (PMID 19609947; Homo sapiens, HEK-293 cell): Our data suggest that the stimulation of nfkb by akt is dependent on the phosphorylation of p65 at s534, mediated by ikk (ikb kinase) alfa and beta.
- IKK-complex (complex) down-regulates NFKBIA by phosphorylation at Ser32 (LLDDRHDsGLDSMKD), Ser36 (RHDSGLDsMKDEEYE).
  Evidence (PMID 9346241; Homo sapiens): We described the purification of a 900 kda protein kinase complex, the ikb kinase (ikk), that phosphorylates ikbalfa and ikbbeta at the sites that mediate their ubiquitination and degradation
  Evidence (PMID 21232017; Homo sapiens): Tak1 become activated and then phosphorilates and activates ikk2 which in turn now phosphorylates ikba, marking it for k48-ubiquitination and proteasomal degradation
- IKK-complex (complex) down-regulates IKK-complex (complex) by phosphorylation.
  Evidence (PMID 10195894; Homo sapiens): Once activated, ikkbeta autophosphorylated at a carboxyl-terminal serine cluster. Such phosphorylation decreased ikk activity and may prevent prolonged activation of the inflammatory response
- IKK-complex (complex) destabilizes NFKBIA by phosphorylation at Ser36 (RHDSGLDsMKDEEYE).
  Evidence (PMID 9346241; Homo sapiens, HeLa cell): We described the purification of a 900 kda protein kinase complex, the ikb kinase (ikk), that phosphorylates ikbalfa and ikbbeta at the sites that mediate their ubiquitination and degradation

Genes: CCL2, CCND1, CHUK, IKBKB, IKBKG, IL1A, IL1B, IL1R1, IL6, IRAK1, MAP3K7, MYD88, MYOD1, NFKB1, NFKBIA, NOS2, RELA, TAB2, TNF, TRAF6

Pathway: Satellite: IL1
SIGNOR pathway: SIGNOR-ScIL1SEC

IL1 secreted from inflammatory cells, such as macrophages, plays a role in promoting satellite cell proliferation, while inhibiting their myogenic commitment. The IL1 pathway acts mainly through NF-kB, which can induce the transcription of several inflammatory cytokines, including IL1, which can in turn promote further NF-kB activation via a positive feedback loop.